Vacuolar basic amino acid transporter 3 (VBA3, YCL069W, UniProt P25594)

Organism: Saccharomyces cerevisiae S288C
Location: Vacuole membrane; Multi-pass membrane protein
General function: Involved in transmembrane transport
Specific function: Transporter required for vacuolar uptake of histidine and lysine

Metabolites
L-Lysine; L-Histidine; hydron

Gene Ontology
Component: cell part; membrane part; intrinsic to membrane; integral to membrane
Function: transporter activity
Process: transport; transmembrane transport; establishment of localization

References
PMID 1574125, PMID 15572352, PMID 16847258